7-acetyl-epi-neemfruitin B + AH2 + H2O = (1S,3bR,4R,5aR,9aR,9bR,11aS)-1-[(4R)-5-[(2S)-3,3-dimethyloxiran-2-yl]-1,4-dihydroxybutan-2-yl]-3b,6,6,9a,11a-pentamethyl-7-oxo-1H,2H,3bH,4H,5H,5aH,6H,7H,9aH,9bH,10H,11H,11aH-cyclopenta[a]phenanthren-4-yl acetate + acetate + A + H(+)
Rhea reaction RHEA:80343

Left side:
- 7-acetyl-epi-neemfruitin B: CHEBI:231469; formula C34H48O7, charge 0; SMILES CC(=O)O[C@@H]1O[C@@H]([C@@H]2OC2(C)C)C[C@H]1[C@@H]1CC=C2[C@@]3(C)[C@H](CC[C@]21C)[C@@]1(C)C=CC(=O)C(C)(C)[C@@H]1C[C@H]3OC(C)=O
- AH2 [hydrogen donor]: CHEBI:17499; formula H2R, charge 0; SMILES [H]*[H]
- H2O [water]: CHEBI:15377; formula H2O, charge 0; SMILES O
Right side:
- (1S,3bR,4R,5aR,9aR,9bR,11aS)-1-[(4R)-5-[(2S)-3,3-dimethyloxiran-2-yl]-1,4-dihydroxybutan-2-yl]-3b,6,6,9a,11a-pentamethyl-7-oxo-1H,2H,3bH,4H,5H,5aH,6H,7H,9aH,9bH,10H,11H,11aH-cyclopenta[a]phenanthren-4-yl acetate: CHEBI:231471; formula C32H48O6, charge 0; SMILES CC(=O)O[C@@H]1C[C@H]2C(C)(C)C(=O)C=C[C@]2(C)[C@H]2CC[C@]3(C)C(=CC[C@H]3C(CO)C[C@@H](O)[C@@H]3OC3(C)C)[C@@]21C
- acetate: CHEBI:30089; formula C2H3O2, charge -1; SMILES CC(=O)[O-]
- A [hydrogen acceptor]: CHEBI:13193; formula R, charge 0; SMILES *
- H(+) [hydron]: CHEBI:15378; formula H, charge 1; SMILES [H+]
Reaction SMILES (left to right): [H][C@]12CC[C@]3(C)C(=CC[C@@]3([H])[C@@H]3C[C@H]([C@@H]4OC4(C)C)O[C@H]3OC(C)=O)[C@]1(C)[C@H](OC(C)=O)C[C@@]1([H])C(C)(C)C(=O)C=C[C@]21C.[H]*[H].[H]O[H]>>[H][C@]12CC[C@]3(C)C(=CC[C@@]3([H])C(CO)C[C@@H](O)[C@@H]3OC3(C)C)[C@]1(C)[C@H](OC(C)=O)C[C@@]1([H])C(C)(C)C(=O)C=C[C@]21C.CC(=O)[O-].*.[H+]
Status: approved, chemically balanced.

Enzymes curated in Swiss-Prot (1 proteins, 1 organisms):
- Melia azedarach (Chinaberry tree): AKR, 7-acetyl-epi-neemfruitin B aldo-keto reductase (P0DXH7; physiological direction left-to-right; experimental; PMID:36701471)

Literature: PMID:36701471
